type 2A phosphatase activator TIP41
KEGG ortholog K17607
Symbol: TIPRL, TIP41

[Pathways]
* Autophagy - yeast (map04138)

[Functional classification]
* KEGG Orthology (KO) > Brite Hierarchies > Protein families: metabolism > Protein phosphatases and associated proteins
* Protein phosphatases and associated proteins > Protein serine/threonine phosphatases > Phosphoprotein phosphatases (PPPs) > Protein phosphatase-2 (PP2A) > Other PP2-interacting proteins

[Genes in model organisms]
* Homo sapiens (human): TIPRL
* Mus musculus (house mouse): Tiprl
* Drosophila melanogaster (fruit fly): CG9578
* Caenorhabditis elegans (nematode): ZK688.9
* Saccharomyces cerevisiae (budding yeast): TIP41
* Arabidopsis thaliana (thale cress): AT4G34270
* Rattus norvegicus (rat): Tiprl
* Danio rerio (zebrafish): tiprl
* Schizosaccharomyces pombe (fission yeast): tip41
* Oryza sativa japonica (Japanese rice): 4334187

[References]
* Smetana JH and Zanchin NI. Interaction analysis of the heterotrimer formed by the phosphatase 2A catalytic subunit, alpha4 and the mammalian ortholog of yeast Tip41 (TIPRL). FEBS J 274:5891-904 (2007) PMID:17944932
* McConnell JL et al. Identification of a PP2A-interacting protein that functions as a negative regulator of phosphatase activity in the ATM/ATR signaling pathway. Oncogene 26:6021-30 (2007) PMID:17384681
